Automatic matches of the figure's words to Homo sapiens gene names (unchecked): SMAD2, SMAD3, SMAD4, COL3A1, TIMP1, CTHRC1

Caption: Systemic inhibition of TGF-β signaling in the fibrotic lung by pirfenidone and localized inhibition of TGF-β signaling in the fibrotic niche by bexotegrast (A,B). Both pirfenidone and bexotegrast affect the synthesis of CTHRC1 and other profibrotic genes, such as COL1A1, COL3A1, and TIMP1. This reduces collagen deposition, tissue stiffness, and the invasive properties of collagen- and CTHRC1-positive profibrotic fibroblasts. Bexotegrast acts as a dual integrin αVβ6 and αVβ1 inhibitor that attenuates pulmonary fibrosis by inhibiting the integrin-dependent activation of latent TGF-β. Pirfenidone globally blocks the synthesis and activation of TGF-β. Only the canonical TGF-β signaling pathway is depicted. The proposed negative feedback effect of CTHRC1 on TGF-β signaling, which involves the degradation of phospho-SMAD2/3 by the proteasome (indicated by broken arrows), is highlighted. This feedback mechanism may terminate the normal wound-healing response. The pathological effects of elevated CTHRC1 on fibrosis, induced by repetitive injury, may involve a different mechanism of action. The figure was created with BioRender.com. URL accessed on 29 February 2024
Paper: CTHRC1: An Emerging Hallmark of Pathogenic Fibroblasts in Lung Fibrosis. Zhussipbek Mukhatayev, et al. Cells. 2024 Jun;13(11). PMC11171484, F4
Pathway figure: Systemic inhibition of TGFB signaling in the fibrotic lung by pirfenidone and localized inhibition of TGFB signaling in the fibrotic niche by bexotegrast (A,B)
